Organism: Mus musculus
Source: miRTarBase
Content: experimentally tested microRNA to target interactions; genes are those of the organism named

Repressed targets with strong evidence (3):
- Ifng (interferon gamma): Luciferase reporter assay, qRT-PCR, Flow cytometry; PMID 33552001
- Pdcd4 (programmed cell death 4): Luciferase reporter assay, Western blotting, RNA-seq, qRT-PCR, Flow cytometry; PMID 32855524, 26621219
- Reck (reversion-inducing-cysteine-rich protein with kazal motifs): Luciferase reporter assay, qRT-PCR, Western blot; PMID 25893734

microRNA: mmu-miR-21a-3p
